Reactive oxygen species (ROS) homeostasis

Organism: Oryza sativa
Source: Plant Reactome R-OSA-9607141

Part of: Root angle formation: elongation and curvature response; Detoxification
Sub-pathways:
- Generation of superoxide radicals
- Removal of superoxide radicals

The reactive oxygen species (ROS) acts as a signaling molecule and plays an important role in various plant developmental processes, including cell elongation, tissue/organ differentiation, and programmed cell death (Mittler et al., 2011). During normal metabolic activity and in response to abiotic stress conditions, most living cells produce ROS, including the singlet oxygen (1O2), superoxide radical (O2•−), hydrogen peroxide (H2O2), and hydroxyl radical (OH•), which are unstable and extremely reactive and cause damage to various cellular components (DNA/proteins) and subcellular structure (membranes). Therefore, cells have evolved various strategies to neutralize these chemicals into less toxic or neutral derivatives. Under normal circumstances, the cells are capable of handling the ROS; however, under stress conditions, the levels of ROS surpass a cell's capacity for detoxification and lead to programmed cell death. The removal of ROS involves two reactions: In the first step, superoxide dismutase catalyzes the reduction of superoxide radicals into H2O2 and water. SODs are differentiated with regard to their metal cofactor. There are manganese-dependent and copper/zinc-dependent SODs, which differ not only in their metal cofactor but also in their subcellular location. In the second step, Hydrogen peroxide can be converted to water and molecular oxygen by the glutathione peroxidases or catalase. Hydrogen peroxide can also spontaneously form hydroxyl radicals. Due to its extremely short lifetime, the hydroxyl radical cannot be eliminated by an enzymatic reaction and reacts with many types of biomolecules. However, the hydroxyl radical can be neutralized by interaction with antioxidants such as L-ascorbate. Higher plants also contain plant-specific peroxidases (class III peroxidase; Prxs; EC 1.11.17). Prxs function as catalytic enzymes that oxidize phenolic compounds while consuming hydrogen peroxide and/or as generators of reactive oxygen species. Prxs are involved in lignification, cell elongation, stress defense, and seed germination (Shigeto J. and Tsutsumi Y, 2015).
Evidence (PubMed): 21482172, 19864426, 28351990, 29662499, 26810875, 26542837, 38177976

Members (sub-pathways included) (23): APX1, APX4, CPK13, CPK5, LOC4352439, Os01g0326000, Os06g0115400, Os06g0143000, Os07g0104500, Os12g0514600, Os12g0541300, OsPRX105, OsPRX120, OsRBOH5, RBOHA, RBOHE, RBOHF, RBOHG, RBOHH, SODA, SODCC1, SODCC2, SODCP